Pathway figure: Viral manipulation of STAT3: Evade, exploit, and injure
Paper: Viral manipulation of STAT3: Evade, exploit, and injure. Armando Andres Roca Suarez, et al. PLoS Pathog. 2018 Mar;14(3):e1006839. PMC5854428, F1
Automatic matches of the figure's words to Homo sapiens gene names (unchecked): GHR, EGFR, CNTFR, OSMR, LIFR, IL7R, IL21R, JAK2, TK2, JAK1, JAK3, TYK2, SRC, PTPRD, PTPRC, MTOR, STAT3, PTPRT, DUSP2, TRIM28, PIAS3, SOCS3

Caption: STAT3 can be activated by a wide range of ligands binding to cytokine, growth factor, or G-protein-coupled receptors. With the exception of receptor tyrosine kinases, these receptors lack intrinsic kinase activity and thus act by recruiting adaptor kinases (e.g., JAKs, SRC) to propagate downstream signals. As a result, STAT3 is phosphorylated at tyrosine 705 (pY705, pink), forms homodimers or heterodimers, and translocates to the nucleus, where it transcribes regulators of various cellular processes. Additionally, STAT3 can be phosphorylated at serine 727 (pS727, purple) by serine/threonine kinases (e.g., MAPK, mTOR, PKCδ), which enhance STAT3 transcriptional activity in the nucleus or direct STAT3 to mitochondria. Acetylation at lysine 685 (K685, red) by histone acetyltransferases (e.g., CREB binding protein CBP/histone acetyltransferase p300) or methylation at lysine 140 (K140, blue) by histone methyltransferases (e.g., SET9) favor or impair STAT3 transcriptional activity, respectively. Unphosphorylated STAT3 exhibits regulatory functions in the nucleus or can be retained in the cytoplasm, where it associates with microtubules and focal adhesions. The activity of STAT3 is tightly regulated by phosphatases (e.g., PTPRD), SOCS3, PIAS3, and miRNAs that fine-tune the temporal pattern of STAT3 activity and its other pathway components. All miRNAs are degrading the mRNAs of the indicated proteins. A, acetylation; CBP, CREB-binding protein; CT-1R, cardiotrophin 1 receptor; CNTFR, ciliary neurotrophic factor receptor; DUSP2, dual specificity protein phosphatase 2; EGFR, epidermal growth factor receptor; GHR, growth hormone receptor; G-CSFR, granulocyte colony-stimulating factor receptor; GM-CSFR, granulocyte-macrophage colony-stimulating factor receptor; gp130, glycoprotein 130; IFNAR, interferon alpha receptor; IFNGR, interferon gamma receptor; IL, interleukin; JAK, Janus kinase; K140, lysine 140; K685, lysine 685; LIFR, leukemia inhibitory factor receptor; MAPK, mitogen-activated protein kinase; M, methylation; miRNA, microRNA; mTOR, mechanistic target of rapamycin; OSMR, oncostatin-M-specific receptor; P, phosphorylation; p300, histone acetyltransferase p300; PDGFR, platelet-derived growth factor receptor; PIAS3, protein inhibitor of activated STAT protein 3; PKCδ, protein kinase C delta type; pS727, phospho-serine 727; PTPRC, receptor-type tyrosine-protein phosphatase C; PTPRD, receptor-type tyrosine-protein phosphatase D; PTPRT, receptor-type tyrosine-protein phosphatase T; pY705, phospho-tyrosine 705; SET9, histone-lysine N-methyltransferase SET9; SOCS3, suppressor of cytokine signaling 3; SRC, proto-oncogene tyrosine-protein kinase; STAT3, signal transducer and activator of transcription 3; TpoR, thrombopoietin receptor; TRIM28, tripartite motif-containing protein 28.
